Pathway figure: Overview of metabolic pathways implicated in epigenetic modifications in NSC
Paper: Impact of Metabolic Pathways and Epigenetics on Neural Stem Cells. Mohamad-Ali Fawal, et al. Epigenet Insights. 2018;11:2516865718820946. PMC6311566, F1
Possible Homo sapiens genes, matched automatically to the figure's text: HEY, TET2, SIRT1

Caption: Overview of metabolic pathways implicated in epigenetic modifications in NSC. Metabolites that are used as substrates and cofactors for reactions that coordinate epigenetic status are highlighted in blue color. Epigenetic modificatons are represented as methylation and acetylation marks on histones. α-KG indicates α-ketoglutarate; βOHB, β-hydroxybutyrate; Ac, acetyl; CoA, co-enzyme; DNMT, DNA methyltransferase; FAD, flavine adenine dinucleotide; FADH2, flavin adenine dinucleotide dihydride; G-6-P, glucose-6-phosphate; G-3-P, glyceraldehyde-3-phosphate; GSH, glutathione; GSSG, glutathione disulfide; HAT, histone acetyltransferases; Hcy, homocysteine; HDM, histone demethylases; HDAC, histone deacetylase; HMT, histone methyltransferase; JMJC, Jumonji domain demethylase; LSD1, lysine-specific demethylase 1; Me, methyl; NAD+, nicotinamide adenine dinucleotide; NADH, nicotinamide adenine dinucleotide hydride; PPP, pentose phosphate pathway; P, phosphate; ROS, reactive oxygen species; SAH, S-adenosylhomocysteine; SAM, S-adenosylmethionine; TCA, tricarboxylic acid; TET2, ten-eleven translocation 2; THF, tetrahydrofolate.
